DNAJB2: pathway-derived functional interactions
Reactome functional interaction network. Organism: Homo sapiens.

DNAJB2 is acted on by [expression control] GATA1.